Torg syndrome
KEGG disease H00472
Also called: Torg-Winchester syndrome; Multicentric osteolysis, nodulosis, and arthropathy
Category: Musculoskeletal disease

Torg syndrome, also known as Multicentric osteolysis, nodulosis, and arthropathy (MONA) is a multicentric osteolysis syndrome characterized by progressive bone loss in hands and feet. MMP2 mutations are reported in patients with Torg-Winchester syndrome.

Genes
MMP2 (matrix metallopeptidase 2)

Pathways
Estrogen signaling pathway (hsa04915)
GnRH signaling pathway (hsa04912)

Classification
Human diseases in ICD-11 classification > 15 Diseases of the musculoskeletal system or connective tissue > Osteopathies or chondropathies > FB86  Disorders associated with bone growth

Cross-references
ICD-11: FB86.2
MeSH: C536051
OMIM: 259600

References
Al Aqeel A et al. Inherited multicentric osteolysis with arthritis: a variant resembling Torg syndrome in a Saudi family.
Zankl A et al. Torg syndrome is caused by inactivating mutations in MMP2 and is allelic to NAO and Winchester syndrome. J Bone Miner Res 22:329-33 (2007) doi:10.1359/jbmr.061013
Jeong SY et al. A novel homozygous MMP2 mutation in a patient with Torg-Winchester syndrome. J Hum Genet 55:764-6 (2010) doi:10.1038/jhg.2010.102
